MNXR180180: Phosphoglycerate kinase

Reaction: 1,3-diphosphateglycerate + ADP = ATP + (2R)-3-phosphoglycerate
Not balanced or not checked.
Compounds:
- 1,3-diphosphateglycerate (MNXM179158; seedM:cpd29946)
- ADP (MNXM40333; chebi:456216), C10H12N5O10P2, charge -3, SMILES NC1=NC=NC2=C1N=CN2[C@@H]1O[C@H](COP(=O)([O-])OP(=O)([O-])[O-])[C@@H](O)[C@H]1O
- ATP (MNXM3; chebi:30616), C10H12N5O13P3, charge -4, SMILES NC1=NC=NC2=C1N=CN2[C@@H]1O[C@H](COP(=O)([O-])OP(=O)([O-])OP(=O)([O-])[O-])[C@@H](O)[C@H]1O
- (2R)-3-phosphoglycerate (MNXM727604; chebi:58272), C3H4O7P, charge -3, SMILES O=C([O-])[C@H](O)COP(=O)([O-])[O-]
EC numbers: 2.7.2.3 (phosphoglycerate kinase)

The same reaction in each source database:
- ModelSEED rxn32521 (Phosphoglycerate kinase; rxn512_m): ATP + 3-Phosphoglycerate = ADP + 1,3-diphosphateglycerate
- ModelSEED rxn32523 (Phosphoglycerate kinase; rxn512_p): ATP + 3-Phosphoglycerate = ADP + 1,3-diphosphateglycerate
- ModelSEED rxn32524 (Phosphoglycerate kinase; rxn512_c): ATP + 3-Phosphoglycerate = ADP + 1,3-diphosphateglycerate
